Organism: Homo sapiens
Source: DisGeNet, disease

Members (14):
1. CASP3, CAT, CHRM2, GRM5, HGF, INSR, LEPR, MME, MMP2, MMP9, NTF3, SGK1, TGFB1, TLR4

Category: Asymmetric Diabetic Proximal Motor Neuropathy